MNXR118803: ginsenosidase type III

Reaction: 2 D-glucose + (20S)-protopanaxadiol = (20S)-ginsenoside Rg3 + 2 H2O
Mass and charge balanced.
EC numbers: 3.2.1.191 (ginsenosidase type III)

The same reaction in each source database:
- MetaCyc RXN-14616: (20S)-ginsenoside Rg3 + 2 H2O => (20S)-protopanaxadiol + 2 D-glucopyranose
- Rhea 40731: (20S)-ginsenoside Rg3 + 2 H2O = (20S)-protopanaxadiol + 2 D-glucose
- ModelSEED rxn47079: 2 H2O + 20(S)-ginsenoside Rg3 = 2 D-Glucose + Protopanaxadiol
